Reaction: phosphorylated Rv0681 (MNXM1100277) + ADP (MNXM40333) = Rv0681 (MNXM1100278) + ATP (MNXM3)
Not balanced or not checked.
Compounds:
- phosphorylated Rv0681 (MNXM1100277; sabiorkM:31354)
- ADP (MNXM40333; chebi:456216), C10H12N5O10P2, charge -3, SMILES NC1=NC=NC2=C1N=CN2[C@@H]1O[C@H](COP(=O)([O-])OP(=O)([O-])[O-])[C@@H](O)[C@H]1O
- Rv0681 (MNXM1100278; sabiorkM:31355)
- ATP (MNXM3; chebi:30616), C10H12N5O13P3, charge -4, SMILES NC1=NC=NC2=C1N=CN2[C@@H]1O[C@H](COP(=O)([O-])OP(=O)([O-])OP(=O)([O-])[O-])[C@@H](O)[C@H]1O

The same reaction in each source database:
- SABIO-RK: ATP + Rv0681 = ADP + phosphorylated Rv0681

Names: non-specific serine/threonine protein kinase
EC numbers: 2.7.11.1 (non-specific serine/threonine protein kinase)
Source identifiers: SABIO-RK 15244
MetaNetX MNXR173015
